ZK970.7 (WB:WBGene00014173)
Organism: Caenorhabditis elegans
Type: Gene Ontology causal activity model

Annotated activities:
- srlf-34 acts in response to gamma radiation [PMID 19104912]